NADPH--cytochrome P450 reductase (gene POR, UniProt Q3SYT8, BMDBP00893)

Organism: Bos taurus
Type: enzyme
EC: 1.6.2.4
General function: Inorganic ion transport and metabolism
Specific function: This enzyme is required for electron transfer from NADP to cytochrome P450 in microsomes. It can also provide electron transfer to heme oxygenase and cytochrome B5.

Associated metabolites:
NADP; NADPH; NAD; FAD